SELL: pathway-derived functional interactions
Reactome functional interaction network. Organism: Homo sapiens.

- SELL is acted on by [expression control] FOS.
- SELL is functionally linked, without direction, to [same complex, shared input] CD34, GLYCAM1, MADCAM1, SELPLG.